Azalomycin F4a, Azalomycin F5a, Azalomycin F3a biosynthetic gene cluster from Streptomyces sp. 211726 (MIBiG BGC0002948)

Organism: Streptomyces sp. 211726 (NCBI taxon 686293)
Biosynthetic class: PKS, Type I
Locus: KY484834.1. Evidence linking the locus to the compound: Knock-out studies [doi:10.1038/s41564-023-01382-2]; Knock-out studies [doi:10.1002/anie.201701220]; Knock-out studies [doi:10.1038/s41467-023-36213-9]
Annotation: completeness complete, quality high, entry pending.

Compounds
Azalomycin F4a: C56H95N3O17, 1081.6661 Da; class Macrocyclic polyketide; SMILES CC1CCC(C(C(CC(C(/C=C\C=C(/C(=O)OC(C(/C=C\C=C(/C(CC(CC(CC(CC2CC(C(C(O2)(CC1O)O)O)O)OC(=O)CC(=O)O)O)O)O)\C)C)C(C)CCC/C=C/CCCNC(=NC)N)\C)C)O)O)C)O; structure evidence: NMR [doi:10.1002/mrc.2697]; database ids npatlas:NPA010075
Azalomycin F5a: C57H97N3O17, 1095.6818 Da; class Macrocyclic polyketide; SMILES CC1CCC(C(C(CC(C(/C=C/C=C(/C(=O)OC(C(/C=C/C=C(/C(CC(CC(CC(CC2CC(C(C(O2)(CC1O)O)O)O)O)OC(=O)CC(=O)O)O)O)\C)C)C(C)CCC/C=C/CCCNC(=NC)NC)\C)C)O)O)C)O; structure evidence: NMR [doi:10.1002/mrc.2697]; database ids npatlas:NPA018394
Azalomycin F3a: C55H93N3O17, 1067.6505 Da; class Macrocyclic polyketide; SMILES CC1CCC(C(C(CC(C(/C=C\C=C(/C(=O)OC(C(/C=C\C=C(/C(CC(CC(CC(CC2CC(C(C(O2)(CC1O)O)O)O)OC(=O)CC(=O)O)O)O)O)\C)C)C(C)CCC/C=C/CCCN=C(N)N)\C)C)O)O)C)O; structure evidence: NMR [doi:10.1002/mrc.2697]; database ids npatlas:NPA005717

Genes, in cluster order
azl1 (ARM20274.1; 1582 aa, - strand): membrane protein
azl2 (ARM20275.1; 391 aa, + strand): cytochrome P450. predicted role: biosynthetic, additional; domains p450
azl3 (ARM20276.1; 68 aa, + strand): ferredoxin. predicted role: other
azlB (ARM20277.1; 5191 aa, + strand): polyketide synthase. predicted role: biosynthetic; domain order PKS_KS(Modular-KS) - PKS_AT - PKS_DH - PKS_KR - ACP - PKS_KS(Modular-KS) - PKS_AT - PKS_KR - ACP - PKS_KS(Modular-KS) - PKS_AT - PKS_DH - PKS_KR - PKS_PP - PKS_Docking_Cterm
azlC (ARM20278.1; 3367 aa, + strand): polyketide synthase. predicted role: biosynthetic; domain order PKS_Docking_Nterm - PKS_KS(Modular-KS) - PKS_AT - PKS_DH - PKS_KR - ACP - PKS_KS(Modular-KS) - PKS_AT - PKS_KR - ACP - PKS_Docking_Cterm
azlD (ARM20279.1; 4780 aa, + strand): polyketide synthase. predicted role: biosynthetic; domain order PKS_KS(Modular-KS) - PKS_AT - PKS_KR - PKS_PP - PKS_KS(Modular-KS) - PKS_AT - PKS_KR - ACP - PKS_KS(Modular-KS) - PKS_AT - PKS_KR - ACP - PKS_Docking_Cterm
azlE (ARM20280.1; 8264 aa, + strand): polyketide synthase. predicted role: biosynthetic; domain order PKS_Docking_Nterm - PKS_KS(Modular-KS) - PKS_AT - PKS_KR - ACP - PKS_KS(Modular-KS) - PKS_AT - PKS_KR - PKS_PP - PKS_KS(Modular-KS) - PKS_AT - PKS_DH - PKS_PP - PKS_KS(Modular-KS) - PKS_AT - PKS_KR - PKS_PP - PKS_KS(Modular-KS) - PKS_AT - PKS_DH - PKS_ER - PKS_KR - ACP - PKS_Docking_Cterm
azlF (ARM20281.1; 3203 aa, + strand): polyketide synthase. predicted role: biosynthetic; domain order PKS_Docking_Nterm - PKS_KS(Modular-KS) - PKS_AT - PKS_KR - PKS_PP - PKS_KS(Modular-KS) - PKS_AT - PKS_KR - PKS_PP - PKS_Docking_Cterm
azlG (ARM20282.1; 3456 aa, + strand): polyketide synthase. predicted role: biosynthetic; domain order PKS_Docking_Nterm - PKS_KS(Modular-KS) - PKS_AT - PKS_KR - PKS_PP - PKS_KS(Modular-KS) - PKS_AT - PKS_DH - PKS_KR - ACP - PKS_Docking_Cterm
azlH (ARM20283.1; 2112 aa, + strand): polyketide synthase. predicted role: biosynthetic; domain order PKS_Docking_Nterm - PKS_KS(Modular-KS) - PKS_AT - PKS_DH - PKS_KR - PKS_PP - Thioesterase
azlA (ARM20284.1; 2299 aa, + strand): polyketide synthase. predicted role: biosynthetic; domain order PKS_PP - PKS_KS(Modular-KS) - PKS_AT - PKS_DH - PKS_ER - PKS_KR - PKS_PP - PKS_Docking_Cterm
azl4 (ARM20285.1; 478 aa, + strand): 4-guanidinobutanoate:CoA ligase. predicted role: biosynthetic, additional; domain order AMP-binding
azl5 (ARM20286.1; 344 aa, + strand): 4-guanidinobutyryl-CoA:ACP acyltransferase. predicted role: biosynthetic, additional; domain order PKS_AT
azl6 (ARM20287.1; 202 aa, + strand): TetR-family transcriptional regulator. predicted role: regulatory
azl7 (ARM20288.1; 294 aa, + strand): hydrolase. predicted role: biosynthetic, additional; domains PF00561, Abhydrolase_6
azl8 (ARM20289.1; 126 aa, + strand): Hxl-family transcriptional regulator. predicted role: regulatory
azl9 (ARM20290.1; 135 aa, - strand): endoribonuclease L-PSP
azl10 (ARM20291.1; 262 aa, + strand): cellulose-binding family II
azl11 (ARM20292.1; 426 aa, - strand): hypothetical protein
azl12 (ARM20293.1; 266 aa, - strand): GntR-family transcriptional regulator. predicted role: regulatory
azl13 (ARM20294.1; 267 aa, + strand): 4-guanidinobutyramide hydrolase. predicted role: biosynthetic, additional
azl14 (ARM20295.1; 478 aa, + strand): amino acid permease. predicted role: biosynthetic, additional
azl15 (ARM20296.1; 288 aa, - strand): AraC-family transcriptional regulator. predicted role: regulatory

References: doi:10.1038/s41564-023-01382-2, doi:10.1002/anie.201701220, doi:10.1038/s41467-023-36213-9, doi:10.1002/mrc.2697